Curated chemical-gene interactions, Comparative Toxicogenomics Database
Organism: Homo sapiens

The compound results in increased expression of mRNA:
- AHR, AHRR, ATF3, CCL1, CDX2, CYP1B1, IDO1, IDO2, IL12A, IL1B (PMID 27783115)

The compound results in increased expression of protein:
- AHR (PMID 27783115)

Interactions in context:
- the compound promotes the reaction [6-formylindolo(3,2-b)carbazole results in increased expression of AHRR mRNA] (PMID 27783115)
- the compound promotes the reaction [Tetrachlorodibenzodioxin results in increased expression of AHRR mRNA] (PMID 27783115)
- 6-formylindolo(3,2-b)carbazole promotes the reaction [the compound results in increased expression of CDX2 mRNA] (PMID 27783115)
- indole-3-carbinol promotes the reaction [the compound results in increased expression of CDX2 mRNA] (PMID 27783115)
- Tetrachlorodibenzodioxin promotes the reaction [the compound results in increased expression of CDX2 mRNA] (PMID 27783115)
- the compound inhibits the reaction [Tetrachlorodibenzodioxin results in increased expression of CYP1A1 mRNA] (PMID 27783115)
- the compound promotes the reaction [6-formylindolo(3,2-b)carbazole results in increased expression of CYP1A1 mRNA] (PMID 27783115)
- the compound promotes the reaction [6-formylindolo(3,2-b)carbazole results in increased expression of CYP1B1 mRNA] (PMID 27783115)
- the compound promotes the reaction [Tetrachlorodibenzodioxin results in increased expression of CYP1B1 mRNA] (PMID 27783115)
- 6-formylindolo(3,2-b)carbazole inhibits the reaction [the compound results in increased expression of IL12A mRNA] (PMID 27783115)
- [the compound co-treated with Poly I-C] results in increased secretion of [IL12A protein binds to IL12B protein] (PMID 35688559)
- Tetrachlorodibenzodioxin inhibits the reaction [the compound results in increased expression of IL12A mRNA] (PMID 27783115)
- 6-formylindolo(3,2-b)carbazole promotes the reaction [the compound results in increased expression of IL1B mRNA] (PMID 27783115)
- indole-3-carbinol promotes the reaction [the compound results in increased expression of IL1B mRNA] (PMID 27783115)
- Tetrachlorodibenzodioxin promotes the reaction [the compound results in increased expression of IL1B mRNA] (PMID 27783115)

Compound: CL 075 (MeSH C551788)
